Amphetamine
Microtus ochrogaster, Comparative Toxicogenomics Database, MeSH D000661

Amphetamine results in increased expression of protein:
- AVPR1A (PMID 19858480)
